MNXR143826: UDP-glucose:sterol 3-O-beta-D-glucosyltransferase

Reaction: UDP (MNXM1102128) + H(+) (MNXM1) + solasodine 3-O-beta-D-glucoside (MNXM21800) = solasodine (MNXM1108324) + UDP-alpha-D-glucose (MNXM1364019)
Mass and charge balanced.
Compounds:
- UDP (MNXM1102128; chebi:58223), C9H11N2O12P2, charge -3, SMILES O=C1C=CN([C@@H]2O[C@H](COP(=O)([O-])OP(=O)([O-])[O-])[C@@H](O)[C@H]2O)C(=O)N1
- H(+) (MNXM1; mnx:PROTON), H, charge 1, SMILES [H+]
- solasodine 3-O-beta-D-glucoside (MNXM21800; metacycM:CPD-13081), C33H54NO7, charge 1, SMILES C[C@@H]1CC[C@@]2([NH2+]C1)O[C@H]1C[C@H]3[C@@H]4CC=C5C[C@@H](O[C@@H]6O[C@H](CO)[C@@H](O)[C@H](O)[C@H]6O)CC[C@]5(C)[C@H]4CC[C@@]3(C)[C@H]1[C@@H]2C
- solasodine (MNXM1108324; metacycM:CPD-13080), C27H44NO2, charge 1, SMILES C[C@@H]1CC[C@@]2([NH2+]C1)O[C@H]1C[C@H]3[C@@H]4CC=C5C[C@@H](O)CC[C@]5(C)[C@H]4CC[C@@]3(C)[C@H]1[C@@H]2C
- UDP-alpha-D-glucose (MNXM1364019; chebi:58885), C15H22N2O17P2, charge -2, SMILES O=C1C=CN([C@@H]2O[C@H](COP(=O)([O-])OP(=O)([O-])O[C@H]3O[C@H](CO)[C@@H](O)[C@H](O)[C@H]3O)[C@@H](O)[C@H]2O)C(=O)N1
EC numbers: 2.4.1.173 (sterol 3beta-glucosyltransferase)

The same reaction in each source database:
- MetaCyc RXN-12123 (UDP-glucose:sterol 3-O-beta-D-glucosyltransferase): UDP-alpha-D-glucose + solasodine => UDP + solasodine 3-O-beta-D-glucoside + H+
